7,8-dihydroneopterin triphosphate biosynthesis in Campylobacter concisus (strain 13826)

Class: Cofactor biosynthesis

Sub-pathway: 7,8-dihydroneopterin triphosphate from GTP
Step 1 of 1: GTP cyclohydrolase 1, gene folE (Ccon26_00730), UniProt A7ZB36, EC 3.5.4.16
  GTP + H2O = 7,8-dihydroneopterin 3'-triphosphate + formate + H(+) [RHEA:17473]
  Evidence for the pathway: by sequence model
